Disease: Watson syndrome
KEGG disease H02188
Also called: Pulmonary valvular stenosis with cafe au lait spots
Category: Congenital malformation

Watson syndrome (WTSN) is an autosomal dominant condition characterized by the presence of pulmonary valvular stenosis, cafe au lait spots, and mild mental retardation. These features are also sometimes observed in neurofibromatosis type 1 (NF1). It has been suggested that Watson syndrome is caused by mutations in NF1 gene.

Genes
- NF1 (neurofibromin 1)

Pathways
- MAPK signaling pathway (hsa04010)

Networks
- MAPK signaling (nt06526)

Parent group
- Neurofibromatosis type 1

Classification
- Human diseases in ICD-11 classification > 14 Diseases of the skin > Genetic or developmental disorders affecting the skin > EC23  Genetic disorders of skin pigmentation
- Pathway-based classification of diseases > Signal transduction > nt06526  MAPK signaling

Cross-references
- ICD-11: EC23.1
- MeSH: D009456
- OMIM: 193520

References
- Allanson JE et al. Watson syndrome: is it a subtype of type 1 neurofibromatosis? J Med Genet 28:752-6 (1991) PMID:1770531
- Tassabehji M et al. Tandem duplication within a neurofibromatosis type 1 (NF1) gene exon in a family with features of Watson syndrome and Noonan syndrome. Am J Hum Genet 53:90-5 (1993) PMID:8317503
